MYLK: innate immunity interactions
Curated in InnateDB. Organism: Homo sapiens.

- Cttn physically associates with MYLK (physical association). pull down, PMID 12408982
- MYLK physically associates with ALK (physical association). coimmunoprecipitation, T cell, anaplastic large cell lymphoma cell, PMID 14968112
- MYLK physically associates with CALM1 (physical association). fluorescence technology, PMID 7947686
- MYLK physically associates with SRC (physical association). coimmunoprecipitation, endothelial cell, pulmonary artery endothelium, PMID 10362724
- PAK1 phosphorylates MYLK (phosphorylation reaction; PAK1 as enzyme, MYLK as enzyme target). protein kinase assay, PMID 10092231
- PAK2 phosphorylates MYLK (phosphorylation reaction; PAK2 as enzyme, MYLK as enzyme target). protein kinase assay, PMID 10748018
- PRKG2 phosphorylates MYLK (phosphorylation reaction; PRKG2 as enzyme, MYLK as enzyme target). protein kinase assay, PMID 6547441